Caption: The illustration of the present work. PXR translocates from the cytoplasm to the nucleus of the cells when bound to and activated by ligands, then activated PXR binds to target genes’ DNA xenobiotic response elements (XREs) as a heterodimer or heterotetramer with the retinoid X receptor (RXR). Then induce the transcription of the target genes. PXR could be activated by SGD, and then bind to XREs of CYP3A4 and MDR1, induce the transcription of them, finally affect the metabolism of other drugs
Paper: Gancao (Glycyrrhizae Radix) provides the main contribution to Shaoyao-Gancao decoction on enhancements of CYP3A4 and MDR1 expression via pregnane X receptor pathway in vitro. Dandan Feng, et al. BMC Complement Altern Med. 2018;18:345. PMC6311034, F6
Pathway figure: The illustration of the present work
